# NtrC regulon

Organism: Pseudomonas fluorescens Pf-5
Source: RegPrecise 3
Regulator type: Transcription factor
Regulation mode: activator (repressor)
Size: 11 genes in 6 operons
Method: comparative genomics reconstruction; positions are relative to the first gene's start codon

Regulated operons:
- amtB2. Site: CGCGCCAAAACGGTTCA at -54 (score 4.6). Genes: amtB2 (PFL_4230): Ammonium transporter.
- glnK-amtB. Sites: TGCACGTTTTTCGCGCA at -347 (score 4.5); CGCACCGTTTTTGTGCG at -314 (score 5.3). Genes: glnK (PFL_6020): Nitrogen regulatory protein P-II; amtB (PFL_6019): Ammonium transporter.
- alsT-ansA. Site: CGCACCGGTATAGTGCG at -210 (score 4.8). Genes: alsT (PFL_6139): Predicted alanin/sodium symporter; ansA (PFL_6140): L-asparaginase I (EC 3.5.1.1).
- glnA. Site: TGCACCAAAACGGGTCA at -235 (score 4.5). Genes: glnA (PFL_0386): Glutamine synthetase type I (EC 6.3.1.2).
- ybdK-PF04168-PF01841. Site: TGCACCGATTCTGTTCG at -283 (score 4.5). Genes: ybdK (PFL_2518): Carboxylate-amine ligase; PF04168 (PFL_2519): Conserved hypothetical protein; PF01841 (PFL_2520): Transglutaminase-like protein.
- ntrB-ntrC. Site: TGCACTATATTGGTGCA at -246 (score 5.4). Genes: ntrB (PFL_0378): Nitrogen regulation protein NR(II) (EC 2.7.3.-); ntrC (PFL_0377): Nitrogen regulation protein NR(I), Fis family.

Biological process: Nitrogen assimilation
Effector: Phosphorylated NtrB, signal histidine kinase
Regulator family: Fis
Regulator locus tag: PFL_0377
Regulog: NtrC - Pseudomonadaceae
